Pathway: LPS lipid A biosynthesis
Organism: Salmonella agona (strain SL483)

Class: Bacterial outer membrane biogenesis

Member: Bifunctional protein GlmU, gene glmU (SeAg_B4087), UniProt B5EYZ3, EC 2.7.7.23, 2.3.1.157
  alpha-D-glucosamine 1-phosphate + acetyl-CoA = N-acetyl-alpha-D-glucosamine 1-phosphate + CoA + H(+) [RHEA:13725]
  N-acetyl-alpha-D-glucosamine 1-phosphate + UTP + H(+) = UDP-N-acetyl-alpha-D-glucosamine + diphosphate [RHEA:13509]
  Cofactors: Mg(2+)
  Location: Cytoplasm
  Evidence for the pathway: by sequence model
